L-serine biosynthesis in Campylobacter jejuni subsp. jejuni serotype O:6 (strain 81116 / NCTC 11828)

Class: Amino-acid biosynthesis

Sub-pathway: L-serine from 3-phospho-D-glycerate
Step 2 of 3: Phosphoserine aminotransferase, gene serC (C8J_0303), UniProt A8FKB5, EC 2.6.1.52
  O-phospho-L-serine + 2-oxoglutarate = 3-phosphooxypyruvate + L-glutamate [RHEA:14329]
  4-(phosphooxy)-L-threonine + 2-oxoglutarate = (R)-3-hydroxy-2-oxo-4-phosphooxybutanoate + L-glutamate [RHEA:16573]
  Cofactors: pyridoxal 5'-phosphate
  Location: Cytoplasm
  Function: Catalyzes the reversible conversion of 3-phosphohydroxypyruvate to phosphoserine and of 3-hydroxy-2-oxo-4-phosphonooxybutanoate to phosphohydroxythreonine.
  Evidence for the pathway: by sequence model
